Mental stress to depression
Adverse outcome pathway 221, AOP-Wiki

Events in order:
1. Molecular initiating event: Increased, glucocorticoid receptor activity [molecular level]
2. Key event: Decreased, serotonin transporter activity [molecular level]
3. Key event: Brain-derived neurotrophic factor (BDNF) gene expression, reduced [molecular level]
4. Key event: Reduced levels of BDNF [molecular level]
5. Key event: Decreased, intracellular serotonin [molecular level]
6. Key event: Increased, extracellular serotonin [molecular level]
7. Key event: Decreased, neuroplasticity [molecular level]
8. Key event: Decreased, packaged serotonin [molecular level]
9. Key event: Decreased, synaptic release [molecular level]
10. Key event: Decreased, extracellular serotonin [molecular level]
11. Key event: Inactivated, 5-HTR (serotonin receptors) [molecular level]
12. Adverse outcome: Increased, depression [individual level]

Causal links:
- Increased, glucocorticoid receptor activity -> Reduced levels of BDNF (adjacent)
- Decreased, serotonin transporter activity -> Increased, extracellular serotonin (adjacent)
- Decreased, serotonin transporter activity -> Decreased, intracellular serotonin (adjacent)
- Reduced levels of BDNF -> Decreased, neuroplasticity (adjacent)
- Decreased, intracellular serotonin -> Decreased, packaged serotonin (adjacent)
- Decreased, neuroplasticity -> Increased, depression (adjacent)
- Decreased, packaged serotonin -> Decreased, synaptic release (adjacent)
- Decreased, synaptic release -> Decreased, extracellular serotonin (adjacent)
- Decreased, extracellular serotonin -> Inactivated, 5-HTR (serotonin receptors) (adjacent)

Prototypical stressors: Increase cortisone levels (induced by stress)

Regulatory relevance (Increased, depression):
The increase in depression is associated with high suicide rates and a significant socioeconomic impact.